Curated chemical-gene interactions, Comparative Toxicogenomics Database
Organism: Gallus gallus

Interactions in context:
- the compound binds to and results in increased activity of ESR1 protein (PMID 33049310)

Compound: Norethindrone (MeSH D009640)
